MNXR180532: N5 Carboxyaminoimidazole Ribonucleotide Synthase

Reaction: CO2 + ATP + Chloroplastice 5-Aminoimidazole Ribonucleotide + H2O = ADP + 5-amino-1-(5-phospho-D-ribosyl)imidazole-4-carboxylate + phosphate
Not balanced or not checked.
Compounds:
- CO2 (MNXM13; chebi:16526), CO2, charge 0, SMILES O=C=O
- ATP (MNXM3; chebi:30616), C10H12N5O13P3, charge -4, SMILES NC1=NC=NC2=C1N=CN2[C@@H]1O[C@H](COP(=O)([O-])OP(=O)([O-])OP(=O)([O-])[O-])[C@@H](O)[C@H]1O
- Chloroplastice 5-Aminoimidazole Ribonucleotide (MNXM499381; seedM:cpd29971)
- H2O (WATER; mnx:WATER), H2O, charge 0, SMILES [H]O[H]
- ADP (MNXM40333; chebi:456216), C10H12N5O10P2, charge -3, SMILES NC1=NC=NC2=C1N=CN2[C@@H]1O[C@H](COP(=O)([O-])OP(=O)([O-])[O-])[C@@H](O)[C@H]1O
- 5-amino-1-(5-phospho-D-ribosyl)imidazole-4-carboxylate (MNXM737371; chebi:77657), C9H12N3O9P, charge -2, SMILES NC1=C(C(=O)[O-])[NH+]=CN1[C@@H]1O[C@H](COP(=O)([O-])[O-])[C@@H](O)[C@H]1O
- phosphate (MNXM9; chebi:43474), HO4P, charge -2, SMILES [H]OP(=O)([O-])[O-]

The same reaction in each source database:
- ModelSEED rxn34057 (N5 Carboxyaminoimidazole Ribonucleotide Synthase; JM_Cre_491): H2O + ATP + CO2 + Chloroplastice 5-Aminoimidazole Ribonucleotide = ADP + Phosphate + 5'-Phosphoribosyl-4-carboxy-5-aminoimidazole
